Text mining of the figure suggests these Homo sapiens genes: PIR, BAD, BAX, MTOR, TGFA, CDK2, BRCA2

Caption: This diagram shows that the induced cancer radioresistance is associated with the activation of several pathways (PI3K/Akt/mTOR, ERK, glycolysis, VEGF, autophagy, NHEJ and HR DNA repairs), the induction of cell cycle redistribution and inactivation of apoptosis pathway after exposure to radiation. Notes: ERK: Extracellular signal-regulated kinases, HR: Homologous recombination, NHEJ: Non-homologous end joining, VEGF: Vascular endothelial growth factor.
Paper: Cancer stem cells and signaling pathways in radioresistance. Lei Chang, et al. Oncotarget. 2016 Mar 8;7(10):11002-11017. PMC4905454, Figure 1
Pathway figure: Cancer stem cells and signaling pathways in radioresistance
